CAMK1 family
Class: enzyme

Members:
- calcium/calmodulin dependent protein kinase I: CAMK1 (calcium/calmodulin dependent protein kinase I)
- calcium/calmodulin dependent protein kinase ID: CAMK1D (calcium/calmodulin dependent protein kinase ID)
- calcium/calmodulin dependent protein kinase IG: CAMK1G (calcium/calmodulin dependent protein kinase IG)
- calcium/calmodulin dependent protein kinase IV: CAMK4 (calcium/calmodulin dependent protein kinase IV)
- pregnancy up-regulated nonubiquitous CaM kinase: PNCK (pregnancy up-regulated nonubiquitous CaM kinase)